Mechanism underlying treatment of ischemic stroke using acupuncture: transmission and regulation
Mechanism underlying treatment of ischemic stroke using acupuncture: transmission and regulation. Bing-Qian Cao, et al. Neural Regen Res. 2021 May;16(5):944-954. PMC8178780, F1

Inflammatory signal transmission related to acupuncture interventions after CI/R.⊕ Indicates that acupuncture can promote and up-regulate pathways or the release of inflammatory mediators. ⊖ Indicates that acupuncture inhibits pathways or down-regulates the release of inflammatory mediators. ⊕/⊖ Indicates that acupuncture may exert biphasic regulation. For example, in the early stage of ischemia, acupuncture can up-regulate expression of the TLR4/NF-κB pathway, promote the proliferation and differentiation of glial cells and early scar formation, provide nutritional protection, and limit the inflammatory response. In the late stage, the TLR4/NF-κB pathway and TNF-α, IL-1β, IL-6, and other inflammatory cytokines are inhibited, which significantly improves nerve injury and reduces the inflammatory response. Acupuncture also exerts biphasic regulatory effects on microglia, which not only increases the phagocytic function of microglia in the ischemic penumbra, but also downregulates the inflammatory damage caused by the over activation of microglia. ACTH: Adreno-corticotropic hormone; BDNF: brain-derived neurotrophic factor; CB2: type II cannabinoid receptor; CI/R: cerebral infarction/reperfusion; DAMP: damage-associated molecular pattern; eNSC: endogenous neural stem cell; ERK: extracellular regulated protein kinase; ICAM-1: intercellular cell adhesion molecule-1; IFN-γ: interferon-γ; IGF-1: insulin-like growth factor-1; IL: interleukin; JAK2: Janus kinase 2; JNK: c-jun N-terminal kinase; MCPIP: monocyte chemotactic protein-induced protein; MMP: matrix metalloproteinase; NF-κB: nuclear factor kappa-B; NOS: nitric oxide synthase; P2X7R: P2X purinoceptor 7; P2Y1R: P2Y purinoceptor 1; P2Y7R: P2Y purinoceptor 7; PGE2: prostaglandin E2; PI3K: phosphatidylinositol 3-kinase; SOCS-3: suppressor of cytokine signaling 3; STAT3: signal transducer and activator of transcription 3; TGF-β: transforming growth factor-β; TLR4: Toll like receptor 4; TNF-α: tumor necrosis factor-α; TREM2: triggering receptor expressed on myeloid cells 2; VEC: vascular endothelial cell; α7nAChR: α7 nicotinic acetylcholine receptor.

Text mining of the figure suggests these Homo sapiens genes: TLR4, CR2, STAT3, JAK2
